Candidate Homo sapiens genes, from OCR of the figure and alias matching: SHH, CXCL2, PDGFRA, SPARC, PDPN, COL11A1, CD36, PDGFRB, FAP, FOXF1

Caption: Birth of a CAF. Example of a p53/activin A/cyclooxygenase-2 (COX-2)-dependent DNA damage pathway originating in epithelial cells that elicits protumorigenic effects in neighboring fibroblasts through paracrine stimulation via activin A. Activation of fibroblasts by activin A triggers a spectrum of COX-2-driven protumorigenic phenotypes, including ECM remodeling, angiogenesis, immune influx, macrophage switch, cell proliferation, DNA damage, and acquisition of a hypoxic/glycolytic microenvironment. Also shown are the signaling pathways that are dysregulated and the CAF-specific proteins whose expression levels change upon acquisition of the CAF phenotype. Dysregulated signaling pathways include up-regulation of TGF-β, bone morphogenetic protein (BMP), Wnt, Sonic hedgehog (Shh), platelet-derived growth factor (PDGF), C-X-C motif ligand 12 (CXCL12)/CXCR4, and integrin-mediated signaling. Changes in protein expression include up-regulation of α-smooth muscle actin (α-SMA), fibroblast-activating protein (FAP), fibroblast-specific protein-1 (FSP1), PDGF receptor a (PDGFRa), PDGFRb, Forkhead box F1 (FOXF1), SPARC, Podoplanin (PDPN), and, more recently, collagen 11-α1 (COL11A1) and microfibrillar-associated protein 5 and down-regulation of CD36.
Paper: Carcinoma-associated fibroblasts: orchestrating the composition of malignancy. Philippe Gascard, et al. Genes Dev. 2016 May 1;30(9):1002-1019. PMC4863733, Figure 2
Pathway figure: Birth of a Carcinoma-associated fibroblasts
